PRKCB (Homo sapiens): relations recorded in NCI Pathway Interaction Database
The pairs below are inferred automatically from reactions and complexes. Any citations are for those, not for the pair itself.

PRKCB changes the state of BRAF [PMID 1386920, 8321321, 9560161, 10341237, 10707049, 11278445 and 3 more].
PRKCB controls phosphorylation of BRAF [PMID 1386920, 8321321, 9560161, 10341237, 10707049, 11278445 and 3 more].